MNXR146897: nucleoside-triphosphate:AMP phosphotransferase

Reaction: ADP (MNXM40333) + NDP (MNXM735704) = AMP (MNXM728294) + NTP (MNXM729018)
Not balanced or not checked.
Compounds:
- ADP (MNXM40333; chebi:456216), C10H12N5O10P2, charge -3, SMILES NC1=NC=NC2=C1N=CN2[C@@H]1O[C@H](COP(=O)([O-])OP(=O)([O-])[O-])[C@@H](O)[C@H]1O
- NDP (MNXM735704; seedM:cpd00354), C5H9O10P2*, charge -2, SMILES [*][C@@H]1O[C@H](COP(=O)([O-])OP(=O)([O-])O)[C@@H](O)[C@H]1O
- AMP (MNXM728294; chebi:456215), C10H12N5O7P, charge -2, SMILES NC1=NC=NC2=C1N=CN2[C@@H]1O[C@H](COP(=O)([O-])[O-])[C@@H](O)[C@H]1O
- NTP (MNXM729018; seedM:cpd00173), C5H9O13P3*, charge -3, SMILES [*][C@@H]1O[C@H](COP(=O)([O-])OP(=O)([O-])OP(=O)([O-])O)[C@@H](O)[C@H]1O
EC numbers: 2.7.4.10 (nucleoside-triphosphate--adenylate kinase)

The same reaction in each source database:
- ModelSEED rxn00240 (nucleoside-triphosphate:AMP phosphotransferase; R00333): AMP + H+ + NTP = ADP + NDP
